Pathway: UMP biosynthesis via de novo pathway
Organism: Flavobacterium psychrophilum (strain ATCC 49511 / DSM 21280 / CIP 103535 / JIP02/86)

Class: Pyrimidine metabolism

Sub-pathway: (S)-dihydroorotate from bicarbonate
Step 2 of 3: Aspartate carbamoyltransferase catalytic subunit, gene pyrB (FP1795), UniProt A6H0I8, EC 2.1.3.2
  carbamoyl phosphate + L-aspartate = N-carbamoyl-L-aspartate + phosphate + H(+) [RHEA:20013]
  Function: Catalyzes the condensation of carbamoyl phosphate and aspartate to form carbamoyl aspartate and inorganic phosphate, the committed step in the de novo pyrimidine nucleotide biosynthesis pathway.
  Evidence for the pathway: by sequence model

Sub-pathway: orotate from (S)-dihydroorotate (quinone route)
Step 1 of 1: Dihydroorotate dehydrogenase (quinone), gene pyrD (FP1822), UniProt A6H0L5, EC 1.3.5.2
  (S)-dihydroorotate + a quinone = orotate + a quinol [RHEA:30187]
  Cofactors: FMN
  Location: Cell membrane; Peripheral membrane protein
  Function: Catalyzes the conversion of dihydroorotate to orotate with quinone as electron acceptor.
  Evidence for the pathway: by sequence model
